Text mining of the figure suggests these Homo sapiens genes: GFAP, SLC1A1, MAPK8, PRKCQ, SLC1A3, PRKCI, PRKCB, PRKCD, PRKCH, MAPK3, MAPK13, MAPK12, PRKCE, PRKCG, PRKCZ, MAPK10, MAPK14, SLC1A2, TGFB3, PRKD3, PRKCA, MAPK11, MAPK9, NMUR1, PRKAR2B, TGFB2, PRKAR1B, MAPK1, PRKACA, PRKACG, PRKAR1A, DLG4, TGFB1, PRKAR2A, PRKACB

Caption: Progression of traumatic brain injury. Schematic representation of changes in glutamate release, reuptake, and activity based on data from rodent models of traumatic brain injury. In normal brain (pre-injury), there is dense perisynaptic localization of glutamate transporters, which shapes synaptic transmission and neuroplasticity via the buffering and removal of glutamate from the synaptic cleft. During primary injury, several mechanisms may lead to diminished glutamate uptake, including changes in transporter expression, signaling pathway activation, and/or proteolytic degradation of transporter protein. We posit that transporter expression and localization is altered during secondary and chronic injury in a manner that serves to protect surviving neurons from additional injury. Finally, consolidation of neuroplastic changes during chronic injury may include alterations in glutamate release and reuptake, contributing to the cognitive defects found in chronic traumatic brain injury. MAPK, mitogen-activated protein kinase; K+, potassium; Na+, sodium; JNK, c-Jun N-terminal kinase; PKA, protein kinase A; PKC, protein kinase C; PI3K-Akt, phosphoinositide 3-kinase-protein kinase B; PSD95, post-synaptic density 95; TGFb, transforming growth factor beta; Ca2+, calcium; EAAT, excitatory amino acid transporter; GPCR, G-protein-coupled receptor; GFAP, glial fibrillary acidic protein; NMDA, N-methyl-D-aspartic.
Paper: Glutamate Neurotransmission in Rodent Models of Traumatic Brain Injury. Christopher R. Dorsett, et al. J Neurotrauma. 2017 Jan 15;34(2):263-272. PMC5220558, F1
Pathway figure: Progression of traumatic brain injury
